ATXN2L (Homo sapiens): relations recorded in PhosphoSitePlus

ATXN2L has its phosphorylation controlled by SRC [PMID 18698806].